DDX24 protein (gene DDX24, UniProt A6H7B6, BMDBP01649)

Organism: Bos taurus
Type: enzyme
General function: Replication, recombination and repair

Associated metabolites:
trans-Aconitic acid